1,4-dihydroxy-2-naphthoate biosynthesis in Haemophilus influenzae (strain PittGG)

Class: Quinol/quinone metabolism

Sub-pathway: 1,4-dihydroxy-2-naphthoate from chorismate
Step 2 of 7: 2-succinyl-5-enolpyruvyl-6-hydroxy-3-cyclohexene-1-carboxylate synthase, gene menD (CGSHiGG_04210), UniProt A5UGA0, EC 2.2.1.9
  isochorismate + 2-oxoglutarate + H(+) = 5-enolpyruvoyl-6-hydroxy-2-succinyl-cyclohex-3-ene-1-carboxylate + CO2 [RHEA:25593]
  Cofactors: Mg(2+), Mn(2+), thiamine diphosphate
  Evidence for the pathway: by sequence model
